N-(1,2,3,4-tetrahydro-1-naphthyl)-4-nitroaniline
Rattus norvegicus, Comparative Toxicogenomics Database, MeSH C524978

Interactions in context:
- N-(1,2,3,4-tetrahydro-1-naphthyl)-4-nitroaniline results in decreased activity of [CHRNA3 protein binds to CHRNB4 protein] (PMID 17873105)
